Itpkb, inositol 1,4,5-trisphosphate 3-kinase B (Mus musculus)
============================================================

Lipid-related gene in the LIPID MAPS Proteome Database (LMP002934). Gene ID 320404. UniProt B2RXC2.

Synonyms: 1110033J02Rik; E130307H12Rik
Map Location: 1 H5 1 84.27 cM
GO function: ATP binding (IEA); inositol-1,4,5-trisphosphate 3-kinase activity (IDA)
GO process: cell surface receptor signaling pathway (IMP); MAPK cascade (IMP); positive regulation of alpha-beta T cell differentiation (IMP); positive regulation of Ras protein signal transduction (IMP); positive thymic T cell selection (IMP); T cell differentiation (IMP); thymic T cell selection (IMP)
Domains: Inositol polyphosphate kinase